Heme O biosynthesis in Salmonella typhi

Class: Porphyrin-containing compound metabolism

Sub-pathway: heme O from protoheme
Step 1 of 1: Protoheme IX farnesyltransferase, gene cyoE (STY0481), UniProt Q8Z8V5, EC 2.5.1.141
  heme b + (2E,6E)-farnesyl diphosphate + H2O = Fe(II)-heme o + diphosphate [RHEA:28070]
  Location: Cell inner membrane; Multi-pass membrane protein
  Function: Converts heme B (protoheme IX) to heme O by substitution of the vinyl group on carbon 2 of heme B porphyrin ring with a hydroxyethyl farnesyl side group.
  Evidence for the pathway: by sequence model
